iECs_1301: Transport, Outer Membrane Porin (part 1 of 2)
Organism: Escherichia coli O157:H7 str. Sakai
271 reactions and 7 genes.

1. (R)-Propane-1,2-diol transport via diffusion (extracellular to periplasm) (12PPDRtex)
   (R)-Propane-1,2-diol [extracellular space] <-> (R)-Propane-1,2-diol [periplasm]
   Genes: ECs0268 or ECs1012 or ompN or ECs3104
   MetaNetX MNXR94683

2. (S)-Propane-1,2-diol transport via diffusion (extracellular to periplasm) (12PPDStex)
   (S)-Propane-1,2-diol [extracellular space] <-> (S)-Propane-1,2-diol [periplasm]
   Genes: ECs0268 or ECs1012 or ompN or ECs3104
   MetaNetX MNXR94684

3. 23cAMP transport via diffusion (extracellular to periplasm) (23CAMPtex)
   2',3'-Cyclic AMP [extracellular space] <-> 2',3'-Cyclic AMP [periplasm]
   Genes: ECs0268 or ECs1012 or ompN or ECs3104
   MetaNetX MNXR94718

4. 23cCMP transport via diffusion (extracellular to periplasm) (23CCMPtex)
   2',3'-Cyclic CMP [extracellular space] <-> 2',3'-Cyclic CMP [periplasm]
   Genes: ECs0268 or ECs1012 or ompN or ECs3104
   MetaNetX MNXR94720

5. Dihydroxyphenylacetaldehyde transport via diffusion (extracellular to periplasm) (34dhpactex)
   3,4-Dihydroxyphenylacetaldehyde [extracellular space] <-> 3,4-Dihydroxyphenylacetaldehyde [periplasm]
   Genes: ECs0268 or ECs1012 or ompN or ECs3104
   MetaNetX MNXR94848

6. 23cGMP transport via diffusion (extracellular to periplasm) (23CGMPtex)
   2',3'-Cyclic GMP [extracellular space] <-> 2',3'-Cyclic GMP [periplasm]
   Genes: ECs0268 or ECs1012 or ompN or ECs3104
   MetaNetX MNXR94721

7. 23cUMP transport via diffusion (extracellular to periplasm) (23CUMPtex)
   2',3'-Cyclic UMP [extracellular space] <-> 2',3'-Cyclic UMP [periplasm]
   Genes: ECs0268 or ECs1012 or ompN or ECs3104
   MetaNetX MNXR94726

8. 3AMP transport via diffusion (extracellular to periplasm) (3AMPtex)
   3 AMP [extracellular space] <-> 3 AMP [periplasm]
   Genes: ECs0268 or ECs1012 or ompN or ECs3104
   MetaNetX MNXR94857

9. 3CMP transport via diffusion (extracellular to periplasm) (3CMPtex)
   3 CMP [extracellular space] <-> 3 CMP [periplasm]
   Genes: ECs0268 or ECs1012 or ompN or ECs3104
   MetaNetX MNXR94861

10. 3GMP transport via diffusion (extracellular to periplasm) (3GMPtex)
   Guanosine 3 phosphate [extracellular space] <-> Guanosine 3 phosphate [periplasm]
   Genes: ECs1012 or ompN or ECs3104 or ECs0268
   MetaNetX MNXR94868

11. 2,3-diaminopropionate transport via diffusion (23DAPPAtex)
   2,3-diaminopropionate [extracellular space] <-> 2,3-diaminopropionate [periplasm]
   Genes: ECs0268 or ECs1012 or ompN or ECs3104
   MetaNetX MNXR94728

12. Meso-2,6-Diaminoheptanedioate transport via diffusion (extracellular to periplasm) (26DAHtex)
   Meso-2,6-Diaminoheptanedioate [extracellular space] <-> Meso-2,6-Diaminoheptanedioate [periplasm]
   Genes: ECs0268 or ECs1012 or ompN or ECs3104
   MetaNetX MNXR94741

13. 3-hydroxypropionate transport via diffusion (extracellular to periplasm) (3HPPtex)
   3-Hydroxypropanoate [extracellular space] <-> 3-Hydroxypropanoate [periplasm]
   Genes: ompN or ECs1012 or ECs3104 or ECs0268
   Rhea 34951, 34953; MetaNetX MNXR94904

14. LalaDgluMdap (tripeptide) transport via diffusion (extracellular to periplasm) (3PEPTtex)
   L-alanine-D-glutamate-meso-2,6-diaminoheptanedioate [extracellular space] <-> L-alanine-D-glutamate-meso-2,6-diaminoheptanedioate [periplasm]
   Genes: ECs0268 or ECs1012 or ompN or ECs3104
   MetaNetX MNXR94971

15. 3UMP transport via diffusion (extracellular to periplasm) (3UMPtex)
   3 UMP [extracellular space] <-> 3 UMP [periplasm]
   Genes: ECs0268 or ECs1012 or ompN or ECs3104
   MetaNetX MNXR94983

16. 4-hydroxyphenylacetaldehyde transport via diffusion (extracellular to periplasm) (4HOXPACDtex)
   4-Hydroxyphenylacetaldehyde [extracellular space] <-> 4-Hydroxyphenylacetaldehyde [periplasm]
   Genes: ECs0268 or ECs1012 or ompN or ECs3104
   MetaNetX MNXR95017

17. Acetoacetate transport via diffusion (extracellular to periplasm) (ACACtex)
   Acetoacetate [extracellular space] <-> Acetoacetate [periplasm]
   Genes: ECs0268 or ECs1012 or ompN or ECs3104
   Rhea 29753, 29752; MetaNetX MNXR95208

18. Acetaldehyde transport via diffusion (extracellular to periplasm) (ACALDtex)
   Acetaldehyde [extracellular space] <-> Acetaldehyde [periplasm]
   Genes: ECs0268 or ECs1012 or ompN or ECs3104
   MetaNetX MNXR95212

19. LalaDgluMdapDala (pentapeptide) transport via diffusion (extracellular to periplasm) (4PEPTtex)
   L-alanine-D-glutamate-meso-2,6-diaminoheptanedioate-D-alanine [extracellular space] <-> L-alanine-D-glutamate-meso-2,6-diaminoheptanedioate-D-alanine [periplasm]
   Genes: ECs0268 or ECs1012 or ompN or ECs3104
   MetaNetX MNXR95051

20. 5-Dehydro-D-gluconate transport via diffusion (extracellular to periplasm) (5DGLCNtex)
   5-Dehydro-D-gluconate [extracellular space] <-> 5-Dehydro-D-gluconate [periplasm]
   Genes: ECs0268 or ECs1012 or ECs3104 or ompN
   MetaNetX MNXR95067

21. N-acetyl-D-galactosamine 1-phosphate transport via diffusion (extracellular to periplasm) (ACGAL1Ptex)
   N-Acetyl-D-galactosamine 1-phosphate [extracellular space] <-> N-Acetyl-D-galactosamine 1-phosphate [periplasm]
   Genes: ECs0268 or ECs1012 or ompN or ECs3104
   MetaNetX MNXR95234

22. N-acetyl-D-galactosamine transport via diffusion (extracellular to periplasm) (ACGALtex)
   N-Acetyl-D-galactosamine [extracellular space] <-> N-Acetyl-D-galactosamine [periplasm]
   Genes: ECs0268 or ECs1012 or ompN or ECs3104
   MetaNetX MNXR95244

23. N-acetyl-D-glucosamine 1-phosphate transport via diffusion (extracellular to periplasm) (ACGAM1Ptex)
   N-Acetyl-D-glucosamine 1-phosphate [extracellular space] <-> N-Acetyl-D-glucosamine 1-phosphate [periplasm]
   Genes: ECs0268 or ECs1012 or ompN or ECs3104
   MetaNetX MNXR95246

24. 5-Methylthio-D-ribose transport via proton diffusion (extracellular to periplasm) (5MTRtex)
   5-Methylthio-D-ribose [extracellular space] <-> 5-Methylthio-D-ribose [periplasm]
   Genes: ompN or ECs1012 or ECs3104 or ECs0268
   Rhea 34955, 34958; MetaNetX MNXR95091

25. N-Acetyl-D-glucosamine transport via diffusion (extracellular to periplasm) (ACGAtex)
   N-Acetyl-D-glucosamine [extracellular space] <-> N-Acetyl-D-glucosamine [periplasm]
   Genes: ECs0268 or ECs1012 or ompN or ECs3104
   MetaNetX MNXR95252

26. N-acetyl-D-mannosamine transport via diffusion (extracellular to periplasm) (ACMANAtex)
   N-Acetyl-D-mannosamine [extracellular space] <-> N-Acetyl-D-mannosamine [periplasm]
   Genes: ECs0268 or ECs1012 or ompN or ECs3104
   MetaNetX MNXR95277

27. N-acetylmuramate transport via diffusion (extracellular to periplasm) (ACMUMtex)
   N-Acetylmuramate [extracellular space] -> N-Acetylmuramate [periplasm]
   Genes: ECs0268 or ECs1012 or ompN or ECs3104
   MetaNetX MNXR95279

28. 4-aminobutyrate transport via diffusion (extracellular to periplasm) (ABUTtex)
   4-Aminobutanoate [extracellular space] <-> 4-Aminobutanoate [periplasm]
   Genes: ECs0268 or ECs1012 or ompN or ECs3104
   Rhea 35035, 35036; MetaNetX MNXR94993

29. O-Acetyl-L-serine transport via diffusion (extracellular to periplasm) (ACSERtex)
   O-Acetyl-L-serine [extracellular space] <-> O-Acetyl-L-serine [periplasm]
   Genes: ompN or ECs3104 or ECs0268 or ECs1012
   Rhea 29659, 29660; MetaNetX MNXR95416

30. Acetate transport via diffusion (extracellular to periplasm) (ACtex)
   Acetate [extracellular space] <-> Acetate [periplasm]
   Genes: ECs0268 or ECs1012 or ompN or ECs3104
   Rhea 27817, 27814; MetaNetX MNXR95431

31. Adenine transport via diffusion (extracellular to periplasm) (ADEtex)
   Adenine [extracellular space] <-> Adenine [periplasm]
   Genes: ECs0268 or ECs1012 or ompN or ECs3104
   MetaNetX MNXR95445

32. D-alanyl-D-alanine (DalaDala) transport via diffusion (extracellular to periplasm) (ALAALAtex)
   D-Alanyl-D-alanine [extracellular space] <-> D-Alanyl-D-alanine [periplasm]
   Genes: ECs0268 or ECs1012 or ompN or ECs3104
   MetaNetX MNXR95679

33. L-alanine transport via diffusion (extracellular to periplasm) (ALAtex)
   L-Alanine [extracellular space] <-> L-Alanine [periplasm]
   Genes: ECs0268 or ECs1012 or ompN or ECs3104
   MetaNetX MNXR95706

34. Allantoin transport via diffusion (extracellular to periplasm) (ALLTNtex)
   Allantoin [extracellular space] <-> Allantoin [periplasm]
   Genes: ECs0268 or ECs1012 or ompN or ECs3104
   MetaNetX MNXR95771

35. Allose transport via diffusion (extracellular to periplasm) (ALLtex)
   D-Allose [extracellular space] <-> D-Allose [periplasm]
   Genes: ECs0268 or ECs1012 or ompN or ECs3104
   MetaNetX MNXR95776

36. Agmatine transport via diffusion (extracellular to periplasm) (AGMtex)
   Agmatine [extracellular space] <-> Agmatine [periplasm]
   Genes: ECs0268 or ECs1012 or ompN or ECs3104
   MetaNetX MNXR95556

37. AMP transport via diffusion (extracellular to periplasm) (AMPtex)
   AMP [extracellular space] <-> AMP [periplasm]
   Genes: ECs3104 or ECs1012 or ompN or ECs0268
   MetaNetX MNXR95830

38. GlcNAc-anhMurNAc transport via diffusion (extracellular to periplasm) (ANHGMtex)
   N-Acetyl-D-glucosamine(anhydrous)N-Acetylmuramic acid [extracellular space] <-> N-Acetyl-D-glucosamine(anhydrous)N-Acetylmuramic acid [periplasm]
   Genes: ECs0268 or ECs1012 or ompN or ECs3104
   MetaNetX MNXR95839

39. Alpha-ketoglutarate transport via diffusion (extracellular to periplasm) (AKGtex)
   2-Oxoglutarate [extracellular space] <-> 2-Oxoglutarate [periplasm]
   Genes: ECs0268 or ECs1012 or ompN or ECs3104
   MetaNetX MNXR95663

40. L-aspartate transport via diffusion (extracellular to periplasm) (ASPtex)
   L-Aspartate [extracellular space] <-> L-Aspartate [periplasm]
   Genes: ECs0268 or ECs1012 or ompN or ECs3104
   MetaNetX MNXR96107

41. Arbutin transport via diffusion (extracellular to periplasm) (ARBTtex)
   Arbutin [extracellular space] -> Arbutin [periplasm]
   Genes: ECs3104 or ompN or ECs0268 or ECs1012
   Rhea 35024, 35025; MetaNetX MNXR95933

42. L-Cysteinylglycine transport via diffusion (extracellular to periplasm) (CGLYtex)
   Cys Gly [extracellular space] <-> Cys Gly [periplasm]
   Genes: ECs0268 or ECs1012 or ompN or ECs3104
   MetaNetX MNXR96658

43. Beta-alanine transport via diffusion (extracellular to periplasm) (BALAtex)
   Beta-Alanine [extracellular space] <-> Beta-Alanine [periplasm]
   Genes: ECs0268 or ECs1012 or ompN or ECs3104
   MetaNetX MNXR95682

44. Choline transport via diffusion (extracellular to periplasm) (CHLtex)
   Choline [extracellular space] <-> Choline [periplasm]
   Genes: ECs0268 or ECs1012 or ompN or ECs3104
   Rhea 32753, 32754; MetaNetX MNXR96693

45. Chitobiose transport via diffusion (extracellular to periplasm) (CHTBStex)
   N,N'-diacetylchitobiose [extracellular space] <-> N,N'-diacetylchitobiose [periplasm]
   Genes: ECs3104 or ECs1012 or ompN or ECs0268
   MetaNetX MNXR138171

46. Biotin transport via diffusion (extracellular to periplasm) (BTNtex)
   Biotin [extracellular space] <-> Biotin [periplasm]
   Genes: ECs3104 or ompN or ECs0268 or ECs1012
   Rhea 28459, 28461; MetaNetX MNXR96333

47. L-arabinose transport via diffusion (extracellular to periplasm) (ARBtex)
   L-Arabinose [extracellular space] <-> L-Arabinose [periplasm]
   Genes: ECs0268 or ECs1012 or ompN or ECs3104
   MetaNetX MNXR95913

48. Citrate transport via diffusion (extracellular to periplasm) (CITtex)
   Citrate [extracellular space] <-> Citrate [periplasm]
   Genes: ECs0268 or ECs1012 or ompN or ECs3104
   Rhea 33184, 33186; MetaNetX MNXR96756

49. Butanesulfonate transport via diffusion (extracellular to periplasm) (BUTSO3tex)
   Butanesulfonate [extracellular space] <-> Butanesulfonate [periplasm]
   Genes: ECs0268 or ECs1012 or ompN or ECs3104
   MetaNetX MNXR96351

50. Butyrate transport via diffusion (extracellular to periplasm) (BUTtex)
   Butyrate (n-C4:0) [extracellular space] <-> Butyrate (n-C4:0) [periplasm]
   Genes: ECs0268 or ECs1012 or ompN or ECs3104
   MetaNetX MNXR96352

51. Calcium (Ca+2) transport via diffusion (extracellular to periplasm) (CA2tex), EC 3.6.3.8
   Calcium [extracellular space] <-> Calcium [periplasm]
   Genes: ECs0268 or ECs1012 or ompN or ECs3104
   Rhea 29671, 29674; MetaNetX MNXR96436

52. Chloride (Cl-1) transport via diffusion (extracellular to periplasm) (CLtex)
   Chloride [extracellular space] <-> Chloride [periplasm]
   Genes: ECs0268 or ECs1012 or ompN or ECs3104
   Rhea 29823, 29824; MetaNetX MNXR96797

53. CMP transport via diffusion (extracellular to periplasm) (CMPtex)
   CMP [extracellular space] <-> CMP [periplasm]
   Genes: ECs0268 or ECs1012 or ompN or ECs3104
   MetaNetX MNXR96806

54. Chloramphenicol transport via diffusion (extracellular to periplasm) (CMtex)
   Chloramphenicol [extracellular space] <-> Chloramphenicol [periplasm]
   Genes: ompN or ECs3104 or ECs1012 or ECs0268
   Rhea 35288, 35290; MetaNetX MNXR96808

55. CO2 transport via diffusion (extracellular to periplasm) (CO2tex)
   CO2 [extracellular space] <-> CO2 [periplasm]
   Genes: ECs0268 or ECs1012 or ompN or ECs3104
   MetaNetX MNXR96810

56. Cadmium (Cd+2) transport via diffusion (extracellular to periplasm) (CD2tex)
   Cadmium [extracellular space] <-> Cadmium [periplasm]
   Genes: ECs0268 or ECs1012 or ompN or ECs3104
   Rhea 28709, 28708; MetaNetX MNXR96499

57. Cobalt (Co+2) transport via diffusion (extracellular to periplasm) (COBALT2tex)
   Co2+ [extracellular space] <-> Co2+ [periplasm]
   Genes: ECs0268 or ECs1012 or ompN or ECs3104
   Rhea 28579, 28580; MetaNetX MNXR96821

58. L-arginine transport via diffusion (extracellular to periplasm) (ARGtex)
   L-Arginine [extracellular space] <-> L-Arginine [periplasm]
   Genes: ECs0268 or ECs1012 or ompN or ECs3104
   Rhea 32145, 32143; MetaNetX MNXR95951

59. L-ascorbate transport via diffusion (extracellular to periplasm) (ASCBtex)
   L-Ascorbate [extracellular space] <-> L-Ascorbate [periplasm]
   Genes: ECs0268 or ECs1012 or ompN or ECs3104
   MetaNetX MNXR138070

60. Cytidine transport via diffusion (extracellular to periplasm) (CYTDtex)
   Cytidine [extracellular space] <-> Cytidine [periplasm]
   Genes: ECs0268 or ECs1012 or ompN or ECs3104
   MetaNetX MNXR97043

61. D-lactate transport via diffusion (extracellular to periplasm) (D_LACtex)
   D-Lactate [extracellular space] <-> D-Lactate [periplasm]
   Genes: ECs0268 or ECs1012 or ompN or ECs3104
   MetaNetX MNXR97840

62. D-carnitine transport via diffusion (extracellular to periplasm) (CRNDtex)
   D-Carnitine [extracellular space] <-> D-Carnitine [periplasm]
   Genes: ompN or ECs3104 or ECs1012 or ECs0268
   Rhea 35067, 35068; MetaNetX MNXR96904

63. L-carnitine transport via diffusion (extracellular to periplasm) (CRNtex)
   L-Carnitine [extracellular space] <-> L-Carnitine [periplasm]
   Genes: ECs0268 or ECs1012 or ompN or ECs3104
   Rhea 34962, 34960; MetaNetX MNXR96906

64. D-Alanine transport via diffusion (extracellular to periplasm) (DALAtex)
   D-Alanine [extracellular space] <-> D-Alanine [periplasm]
   Genes: ECs0268 or ECs1012 or ompN or ECs3104
   MetaNetX MNXR95702

65. DAMP transport via diffusion (extracellular to periplasm) (DAMPtex)
   DAMP [extracellular space] <-> DAMP [periplasm]
   Genes: ECs0268 or ECs1012 or ompN or ECs3104
   MetaNetX MNXR97136

66. Cytosine transport via diffusion (extracellular to periplasm) (CSNtex)
   Cytosine [extracellular space] <-> Cytosine [periplasm]
   Genes: ECs0268 or ECs1012 or ompN or ECs3104
   MetaNetX MNXR96928

67. 1,5-Diaminopentane transport via diffusion (extracellular to periplasm) (DAPtex)
   1,5-Diaminopentane [extracellular space] <-> 1,5-Diaminopentane [periplasm]
   Genes: ECs0268 or ECs1012 or ompN or ECs3104
   MetaNetX MNXR97147

68. Copper (Cu+2) transport via diffusion (extracellular to periplasm) (CU2tex)
   Copper [extracellular space] <-> Copper [periplasm]
   Genes: ECs3104 or ECs0268 or ECs1012 or ompN
   Rhea 28705, 28706; MetaNetX MNXR96951

69. L-asparagine transport via diffusion (extracellular to periplasm) (ASNtex)
   L-Asparagine [extracellular space] <-> L-Asparagine [periplasm]
   Genes: ECs0268 or ECs1012 or ompN or ECs3104
   MetaNetX MNXR96069

70. Copper (Cu+1) transport via diffusion (extracellular to periplasm) (CUtex)
   Cu+ [extracellular space] <-> Cu+ [periplasm]
   Genes: ECs0268 or ECs1012 or ompN or ECs3104
   MetaNetX MNXR96954

71. Cyanide transport via diffusion (extracellular to periplasm) (CYANtex)
   Hydrogen cyanide [extracellular space] <-> Hydrogen cyanide [periplasm]
   Genes: ECs0268 or ECs1012 or ompN or ECs3104
   MetaNetX MNXR96957

72. Decanoate transport via diffusion (extracellular to periplasm) (DCAtex)
   Decanoate (n-C10:0) [extracellular space] <-> Decanoate (n-C10:0) [periplasm]
   Genes: ECs0268 or ECs1012 or ompN or ECs3104
   MetaNetX MNXR97181

73. DCMP transport via diffusion (extracellular to periplasm) (DCMPtex)
   DCMP [extracellular space] <-> DCMP [periplasm]
   Genes: ECs0268 or ECs1012 or ompN or ECs3104
   MetaNetX MNXR97186

74. Cyanate transport via diffusion (extracellular to periplasm) (CYNTtex)
   Cyanate [extracellular space] <-> Cyanate [periplasm]
   Genes: ECs0268 or ECs1012 or ompN or ECs3104
   MetaNetX MNXR96963

75. Arsenite transport via diffusion (extracellular to periplasm) (ASO3tex)
   Arsenite [extracellular space] <-> Arsenite [periplasm]
   Genes: ECs0268 or ECs1012 or ompN or ECs3104
   MetaNetX MNXR96073

76. 2-dehydro-3-deoxy-D-gluconate transport via diffusion (extracellular to periplasm) (DDGLCNtex)
   2-Dehydro-3-deoxy-D-gluconate [extracellular space] <-> 2-Dehydro-3-deoxy-D-gluconate [periplasm]
   Genes: ECs1012 or ompN or ECs3104 or ECs0268
   MetaNetX MNXR138208

77. D-cysteine transport via diffusion (extracellular to periplasm) (CYSDtex)
   D-Cysteine [extracellular space] <-> D-Cysteine [periplasm]
   Genes: ECs0268 or ECs1012 or ompN or ECs3104
   MetaNetX MNXR96997

78. DGMP transport via diffusion (extracellular to periplasm) (DGMPtex)
   DGMP [extracellular space] <-> DGMP [periplasm]
   Genes: ECs0268 or ECs1012 or ompN or ECs3104
   MetaNetX MNXR97322

79. Deoxyguanosine transport via diffusion (extracellular to periplasm) (DGSNtex)
   Deoxyguanosine [extracellular space] <-> Deoxyguanosine [periplasm]
   Genes: ECs0268 or ECs1012 or ompN or ECs3104
   MetaNetX MNXR97324

80. Dihydroxyacetone transport via diffusion (extracellular to periplasm) (DHAtex)
   Dihydroxyacetone [extracellular space] <-> Dihydroxyacetone [periplasm]
   Genes: ECs0268 or ECs1012 or ompN or ECs3104
   MetaNetX MNXR97367

81. L-cysteine transport via diffusion (extracellular to periplasm) (CYStex)
   L-Cysteine [extracellular space] <-> L-Cysteine [periplasm]
   Genes: ECs0268 or ECs1012 or ompN or ECs3104
   Rhea 29655, 29656; MetaNetX MNXR97029

82. DUMP transport via diffusion (extracellular to periplasm) (DUMPtex)
   DUMP [extracellular space] <-> DUMP [periplasm]
   Genes: ECs0268 or ECs1012 or ompN or ECs3104
   MetaNetX MNXR97813

83. DIMP transport via diffusion (extracellular to periplasm) (DIMPtex)
   DIMP C10H12N4O7P [extracellular space] <-> DIMP C10H12N4O7P [periplasm]
   Genes: ECs0268 or ECs1012 or ompN or ECs3104
   MetaNetX MNXR97463

84. Deoxyinosine transport via diffusion (extracellular to periplasm) (DINStex)
   Deoxyinosine [extracellular space] <-> Deoxyinosine [periplasm]
   Genes: ECs0268 or ECs1012 or ompN or ECs3104
   MetaNetX MNXR97466

85. Dimethyl sulfoxide transport via diffusion (extracellular to periplasm) (DMSOtex)
   Dimethyl sulfoxide [extracellular space] <-> Dimethyl sulfoxide [periplasm]
   Genes: ECs0268 or ECs1012 or ompN or ECs3104
   Rhea 29700, 29701; MetaNetX MNXR97533

86. Dimethyl sulfide transport via diffusion (extracellular to periplasm) (DMStex)
   Dimethyl sulfide [extracellular space] <-> Dimethyl sulfide [periplasm]
   Genes: ECs0268 or ECs1012 or ompN or ECs3104
   MetaNetX MNXR97534

87. Dopamine transport via diffusion (extracellular to periplasm) (DOPAtex)
   Dopamine [extracellular space] <-> Dopamine [periplasm]
   Genes: ECs0268 or ECs1012 or ompN or ECs3104
   MetaNetX MNXR97758

88. Doxorubicin transport via diffusion (extracellular to periplasm) (DOXRBCNtex)
   Doxorubicin [extracellular space] <-> Doxorubicin [periplasm]
   Genes: ompN or ECs3104 or ECs1012 or ECs0268
   Rhea 35079, 35081; MetaNetX MNXR97760

89. Ethanolamine transport via diffusion (extracellular) (ETHAtex)
   Ethanolamine [extracellular space] <-> Ethanolamine [periplasm]
   Genes: ECs0268 or ECs1012 or ompN or ECs3104
   Rhea 32750, 32749; MetaNetX MNXR97974

90. D-serine transport via diffusion (extracellular to periplasm) (DSERtex)
   D-Serine [extracellular space] <-> D-Serine [periplasm]
   Genes: ECs0268 or ECs1012 or ompN or ECs3104
   Rhea 29457, 29456; MetaNetX MNXR97799

91. DTMP transport via diffusion (extracellular to periplasm) (DTMPtex)
   DTMP [extracellular space] <-> DTMP [periplasm]
   Genes: ECs0268 or ECs1012 or ompN or ECs3104
   MetaNetX MNXR97806

92. Ethanesulfonate transport via diffusion (extracellular to periplasm) (ETHSO3tex)
   Ethanesulfonate [extracellular space] <-> Ethanesulfonate [periplasm]
   Genes: ECs0268 or ECs1012 or ompN or ECs3104
   MetaNetX MNXR97978

93. Ethanol transport via diffusion (extracellular to periplasm) (ETOHtex)
   Ethanol [extracellular space] <-> Ethanol [periplasm]
   Genes: ECs0268 or ECs1012 or ompN or ECs3104
   Rhea 35269, 35267; MetaNetX MNXR97980

94. Iron (III) transport via diffusion (extracellular to periplasm) (FE3tex)
   Iron (Fe3+) [extracellular space] <-> Iron (Fe3+) [periplasm]
   Genes: ECs0268 or ECs1012 or ompN or ECs3104
   Rhea 34973, 34972; MetaNetX MNXR99522

95. Fructoselysine transporter via diffusion (extracellular) (FRULYStex)
   Fructoselysine [extracellular space] <-> Fructoselysine [periplasm]
   Genes: ECs0268 or ECs1012 or ompN or ECs3104
   Rhea 28457, 28455; MetaNetX MNXR99657

96. D-fructuronate transport via diffusion (extracellular) (FRUURtex)
   D-Fructuronate [extracellular space] <-> D-Fructuronate [periplasm]
   Genes: ECs0268 or ECs1012 or ompN or ECs3104
   MetaNetX MNXR99659

97. D-fructose transport via diffusion (extracellular to periplasm) (FRUtex)
   D-Fructose [extracellular space] <-> D-Fructose [periplasm]
   Genes: ECs0268 or ECs1012 or ompN or ECs3104
   MetaNetX MNXR99663

98. L-fucose transport via diffusion (extracellular to periplasm) (FUCtex)
   L-Fucose [extracellular space] <-> L-Fucose [periplasm]
   Genes: ECs0268 or ECs1012 or ompN or ECs3104
   MetaNetX MNXR99704

99. Fructose 6-phosphate transport via diffusion (extracellular to periplasm) (F6Ptex)
   D-Fructose 6-phosphate [extracellular space] <-> D-Fructose 6-phosphate [periplasm]
   Genes: ECs0268 or ECs1012 or ompN or ECs3104
   MetaNetX MNXR99076

100. Fumarate transport via diffusion (extracellular to periplasm) (FUMtex)
   Fumarate [extracellular space] <-> Fumarate [periplasm]
   Genes: ECs0268 or ECs1012 or ompN or ECs3104
   MetaNetX MNXR99715

101. Fusidic acid transport via diffusion (extracellular to periplasm) (FUSAtex)
   Fusidic acid [extracellular space] <-> Fusidic acid [periplasm]
   Genes: ompN or ECs3104 or ECs1012 or ECs0268
   Rhea 35106, 35105; MetaNetX MNXR99717

102. D-glucose 1-phosphate transport via diffusion (G1Ptex)
   D-Glucose 1-phosphate [extracellular space] <-> D-Glucose 1-phosphate [periplasm]
   Genes: ECs0268 or ECs1012 or ompN or ECs3104
   MetaNetX MNXR99849

103. Formate transport via diffusion (extracellular to periplasm) (FORtex)
   Formate [extracellular space] <-> Formate [periplasm]
   Genes: ECs0268 or ECs1012 or ompN or ECs3104
   Rhea 29681, 29680; MetaNetX MNXR99620

104. Glycero-3-phosphocholine transport via diffusion (extracellular to periplasm) (G3PCtex)
   Sn-Glycero-3-phosphocholine [extracellular space] <-> Sn-Glycero-3-phosphocholine [periplasm]
   Genes: ECs0268 or ECs1012 or ompN or ECs3104
   Rhea 32912, 32911; MetaNetX MNXR99874

105. Glycero-3-phosphoethanolamine transport via diffusion (extracellular to periplasm) (G3PEtex)
   Sn-Glycero-3-phosphoethanolamine [extracellular space] <-> Sn-Glycero-3-phosphoethanolamine [periplasm]
   Genes: ECs1012 or ompN or ECs3104 or ECs0268
   MetaNetX MNXR99884

106. Glucose 6-phosphate transport via diffusion (extracellular to periplasm) (G6Ptex)
   D-Glucose 6-phosphate [extracellular space] <-> D-Glucose 6-phosphate [periplasm]
   Genes: ECs0268 or ECs1012 or ompN or ECs3104
   MetaNetX MNXR99915

107. Glycerophoglycerol transport via diffusion (extracellular to periplasm) (G3PGtex)
   Glycerophosphoglycerol [extracellular space] <-> Glycerophosphoglycerol [periplasm]
   Genes: ECs0268 or ECs1012 or ompN or ECs3104
   MetaNetX MNXR99886

108. D-galactose 1-phosphate transport via diffusion (extracellular to periplasm) (GAL1Ptex)
   Alpha-D-Galactose 1-phosphate [extracellular space] <-> Alpha-D-Galactose 1-phosphate [periplasm]
   Genes: ECs0268 or ECs1012 or ompN or ECs3104
   MetaNetX MNXR99923

109. Beta D-galactose transport via diffusion (extracellular to periplasm) (GALBDtex)
   Beta D-Galactose [extracellular space] <-> Beta D-Galactose [periplasm]
   Genes: ECs0268 or ECs1012 or ompN or ECs3104
   MetaNetX MNXR99953

110. Glycero-3-phospho-1-inositol transport via diffusion (extracellular to periplasm) (G3PItex)
   Sn-Glycero-3-phospho-1-inositol [extracellular space] <-> Sn-Glycero-3-phospho-1-inositol [periplasm]
   Genes: ECs0268 or ECs1012 or ompN or ECs3104
   Rhea 32918, 32917; MetaNetX MNXR99888

111. Glycerophosphserine transport via diffusion (extracellular to periplasm) (G3PStex)
   Glycerophosphoserine [extracellular space] <-> Glycerophosphoserine [periplasm]
   Genes: ECs0268 or ECs1012 or ompN or ECs3104
   MetaNetX MNXR99893

112. L-galactonate transport via diffusion (extracellular to periplasm) (GALCTNLtex)
   L-Galactonate [extracellular space] <-> L-Galactonate [periplasm]
   Genes: ECs3104 or ompN or ECs1012 or ECs0268
   MetaNetX MNXR99959

113. D-galactonate transport via diffusion (extracellular to periplasm) (GALCTNtex)
   D-Galactonate [extracellular space] <-> D-Galactonate [periplasm]
   Genes: ECs0268 or ECs1012 or ompN or ECs3104
   MetaNetX MNXR99961

114. D-galactarte transport via diffusion (extracellular to periplasm) (GALCTtex)
   D-Galactarate [extracellular space] <-> D-Galactarate [periplasm]
   Genes: ECs0268 or ECs1012 or ompN or ECs3104
   Rhea 28478, 28480; MetaNetX MNXR99963

115. D-glucarate transport via diffusion (extracellular to periplasm) (GLCRtex)
   D-Glucarate [extracellular space] <-> D-Glucarate [periplasm]
   Genes: ECs0268 or ECs1012 or ompN or ECs3104
   Rhea 28477, 28476; MetaNetX MNXR100222

116. D-glucuronate 1-phosphate transport via diffusion (extracellular to periplasm) (GLCUR1Ptex)
   D-Glucuronate 1-phosphate [extracellular space] <-> D-Glucuronate 1-phosphate [periplasm]
   Genes: ECs0268 or ECs1012 or ompN or ECs3104
   MetaNetX MNXR100231

117. Galactitol transport via diffusion (extracellular to periplasm) (GALTtex)
   Galactitol [extracellular space] <-> Galactitol [periplasm]
   Genes: ECs0268 or ECs1012 or ompN or ECs3104
   Rhea 33146, 33144; MetaNetX MNXR100019

118. D-galacturonate transport via diffusion (extracellular to periplasm) (GALURtex)
   D-Galacturonate [extracellular space] <-> D-Galacturonate [periplasm]
   Genes: ECs0268 or ECs1012 or ompN or ECs3104
   MetaNetX MNXR100021

119. D-glucuronat transport via diffusion (extracellular to periplasm) (GLCURtex)
   D-Glucuronate [extracellular space] <-> D-Glucuronate [periplasm]
   Genes: ECs0268 or ECs1012 or ompN or ECs3104
   MetaNetX MNXR100235

120. D-galactose transport via diffusion (extracellular to periplasm) (GALtex)
   D-Galactose [extracellular space] <-> D-Galactose [periplasm]
   Genes: ECs0268 or ECs1012 or ompN or ECs3104
   Rhea 34918, 34917; MetaNetX MNXR100025

121. Glucose transport via diffusion (extracellular to periplasm) (GLCtex_copy1)
   D-Glucose [extracellular space] <-> D-Glucose [periplasm]
   Genes: ECs0268 or ECs1012 or ompN or ECs3104
   MetaNetX MNXR100188

122. D-glucosamine 6-phosphate transport via diffusion (extracellular to periplasm) (GAMAN6Ptex)
   D-Glucosamine 6-phosphate [extracellular space] <-> D-Glucosamine 6-phosphate [periplasm]
   Genes: ECs0268 or ECs1012 or ompN or ECs3104
   MetaNetX MNXR100031

123. D-glucosamine transport via diffusion (extracellular to periplasm) (GAMtex)
   D-Glucosamine [extracellular space] <-> D-Glucosamine [periplasm]
   Genes: ECs0268 or ECs1012 or ompN or ECs3104
   MetaNetX MNXR100035

124. L-glutamine transport via diffusion (extracellular to periplasm) (GLNtex)
   L-Glutamine [extracellular space] <-> L-Glutamine [periplasm]
   Genes: ECs0268 or ECs1012 or ompN or ECs3104
   MetaNetX MNXR100259

125. Gamma-butyrobetaine transport via diffusion (extracellular to periplasm) (GBBTNtex)
   Gamma-butyrobetaine [extracellular space] <-> Gamma-butyrobetaine [periplasm]
   Genes: ECs0268 or ECs1012 or ompN or ECs3104
   Rhea 32838, 32837; MetaNetX MNXR100053

126. GDP transport via diffusion (extracellular to periplasm) (GDPtex)
   GDP [extracellular space] <-> GDP [periplasm]
   Genes: ompN or ECs3104 or ECs1012 or ECs0268
   MetaNetX MNXR100096

127. L-glutamate transport via diffusion (extracellular to periplasm) (GLUtex)
   L-Glutamate [extracellular space] <-> L-Glutamate [periplasm]
   Genes: ECs0268 or ECs1012 or ompN or ECs3104
   MetaNetX MNXR100301

128. Glyceraldehyde transport via diffusion (extracellular to periplasm) (GLYALDtex)
   D-Glyceraldehyde [extracellular space] <-> D-Glyceraldehyde [periplasm]
   Genes: ECs0268 or ECs1012 or ompN or ECs3104
   MetaNetX MNXR100311

129. D-gluconate transport via diffusion (extracellular to periplasm) (GLCNtex)
   D-Gluconate [extracellular space] <-> D-Gluconate [periplasm]
   Genes: ECs0268 or ECs1012 or ompN or ECs3104
   MetaNetX MNXR100210

130. Glycine betaine transport via diffusion (extracellular to periplasm) (GLYBtex)
   Glycine betaine [extracellular space] <-> Glycine betaine [periplasm]
   Genes: ECs0268 or ECs1012 or ompN or ECs3104
   Rhea 28945, 28944; MetaNetX MNXR100317

131. Glycolate transport via diffusion (extracellular to periplasm) (GLYCLTtex)
   Glycolate [extracellular space] <-> Glycolate [periplasm]
   Genes: ECs0268 or ECs1012 or ompN or ECs3104
   Rhea 29448, 29450; MetaNetX MNXR100333

132. Glycerol-2-phosphate transport via diffusion (extracellular to periplasm) (GLYC2Ptex)
   Glycerol 2-phosphate [extracellular space] <-> Glycerol 2-phosphate [periplasm]
   Genes: ECs3104 or ECs0268 or ECs1012 or ompN
   MetaNetX MNXR100319

133. Glycerol transport via diffusion (extracellular to periplasm) (GLYCtex)
   Glycerol [extracellular space] <-> Glycerol [periplasm]
   Genes: ECs0268 or ECs1012 or ompN or ECs3104
   Rhea 29676, 29678; MetaNetX MNXR100343

134. Glycerol-3-phosphate transport via diffusion (extracellular to periplasm) (GLYC3Ptex)
   Glycerol 3-phosphate [extracellular space] <-> Glycerol 3-phosphate [periplasm]
   Genes: ECs0268 or ECs1012 or ompN or ECs3104
   Rhea 34969, 34967; MetaNetX MNXR100308